# EbgR regulon

Organism: Escherichia coli K-12 MG1655
Source: RegulonDB 14.5
Regulator type: transcription factor
Targets: 2 genes (0 activated, 2 repressed, 0 both)
Site symmetry: inverted-repeat

EbgR (for "evolved β-galactosidase repressor") negatively regulates genes involved in the evolved β-galactosidase system, which constitutes an alternative for lactose utilization in cells with mutations on the lacZ gene . The wild-type Ebg enzyme, encoded by the ebg operon, is not efficient enough to permit growth on lactose. Mutations in ebgR and ebgA, however, enhance its catalytic activity and enable rapid growth on lactose as a sole carbon source . EbgR belongs to the GalR-LacI family of transcriptional regulators. There is strong evidence that the ebg and lac operons share a common origin in evolution . EbgR diverged from other repressors shortly after the divergence of the Gram positive from the Gram negative eubacteria, approximately 2.2 billion years ago Reviews:.

Regulated transcription units and genes:
- ebgAC (promoter ebgAp, sigma70): ebgA, evolved β-D-galactosidase subunit α; ebgC, DUF386 domain-containing evolved β-D-galactosidase subunit β
    repressor; weak evidence (gene expression analysis). PMID 2515108

Encoded by: ebgR
Also called: EbgR
Active forms: EbgR
